Dexras1 Induces Dysdifferentiation of Oligodendrocytes and Myelin Injury by Inhibiting the cAMP-CREB Pathway after Subarachnoid Hemorrhage
Dexras1 Induces Dysdifferentiation of Oligodendrocytes and Myelin Injury by Inhibiting the cAMP-CREB Pathway after Subarachnoid Hemorrhage. Yuanjun Xin, et al. Cells. 2022 Oct;11(19):2976. PMC9564295, F9

Schematic diagram of the regulatory role of Dexras1 in SAH.

Automatic matches of the figure's words to Homo sapiens gene names (unchecked): ATP8A2, ACSM3, CREB1, CREB3, CREB5, CREB3L1, CREB3L2, CREB3L3, CREB3L4, CREM, ATF1, ATF2, IL1B, TNF, RASD1
